MNXR179351: GUANOSINE-DEAMINASE-RXN

Reaction: guanosine = xanthosine + NH4(+)
Not balanced or not checked.
Compounds:
- guanosine (MNXM1103400; chebi:16750), C10H13N5O5, charge 0, SMILES NC1=NC2=C(N=CN2[C@@H]2O[C@H](CO)[C@@H](O)[C@H]2O)C(=O)N1
- xanthosine (MNXM1103769; chebi:18107), C10H12N4O6, charge 0, SMILES O=C1NC(=O)C2=C(N1)N([C@@H]1O[C@H](CO)[C@@H](O)[C@H]1O)C=N2
- NH4(+) (MNXM729302; chebi:28938), H4N, charge 1, SMILES [H][N+]([H])([H])[H]

The same reaction in each source database:
- ModelSEED rxn30693 (GUANOSINE-DEAMINASE-RXN; reac_404): Guanosine = NH3 + Xanthosine
